A biochemical reaction

Equation
Fatty acid + Oxygen + 2 Reduced rubredoxin + 2 H+ <=> omega-Hydroxy fatty acid + 2 Oxidized rubredoxin + H2O

Compounds
  H2O (C00001, H2O)
  Oxygen (C00007, O2)
  H+ (C00080, H)
  Fatty acid (C00162, CHO2R)
  Reduced rubredoxin (C00340)
  Oxidized rubredoxin (C00435)
  omega-Hydroxy fatty acid (C03547, H2CO3(CH2)n)

Pathways
  Fatty acid degradation (map00071)

This reaction is fatty acid,reduced rubredoxin:oxygen oxidoreductase (omega-hydroxylating).
KEGG reaction R01347

Enzymes
  alkane 1-monooxygenase (EC 1.14.15.3)

Orthologs
  alkane 1-monooxygenase (alkB1_2, alkM, K00496)

Comment
  Oxidized rubredoxin is re-reduced by NAD(P)H (see R02000, R02002)
